Organism: Homo sapiens
Source: Surfaceome, functional category of intercellular communication
Parent category: receptor

Members (50):
CNTFR, CSF2RA, CSF2RB, CSF3R, EPOR, GHR, IFNAR1, IFNAR2, IFNGR1, IFNGR2, IFNLR1, IL10RA, IL10RB, IL11RA, IL12RB1, IL12RB2, IL13RA1, IL13RA2, IL15RA, IL18R1, IL18RAP, IL1R1, IL1R2, IL1RAP, IL1RAPL1, IL1RAPL2, IL1RL1, IL1RL2, IL20RA, IL20RB, IL21R, IL22RA1, IL23R, IL2RA, IL2RB, IL2RG, IL31RA, IL3RA, IL4R, IL5RA, IL6R, IL6ST, IL7R, IL9R, LEPR, LIFR, MPL, OSMR, PRLR, SIGIRR

Category: cytokiner